Butalbital, aspirin, caffeine and codeine
KEGG drug D11860
Also called: Fiorinal with codeine (TN)

Properties
* Component: Butalbital, Aspirin, Caffeine, (Codeine phosphate | Codeine)

Efficacy
* Analgesic

Metabolism
* Enzyme: UGT2B7, UGT2B4, CYP3A4, CYP2D6

Class
* Metabolizing enzyme substrate
* DG01644  CYP2D6 substrate
* DG01633  CYP3A/CYP3A4 substrate
* DG02913  CYP3A4 substrate
* DG02924  UGT substrate
* DG03189  UGT2B4 substrate
* DG03190  UGT2B7 substrate

Classification
* Drug groups > Metabolizing enzyme substrate > DG01644  CYP2D6 substrate
* Drug groups > Metabolizing enzyme substrate > DG01633  CYP3A/CYP3A4 substrate > DG02913  CYP3A4 substrate
* Drug groups > Metabolizing enzyme substrate > DG02924  UGT substrate > DG03189  UGT2B4 substrate
* Drug groups > Metabolizing enzyme substrate > DG02924  UGT substrate > DG03190  UGT2B7 substrate
* Drug metabolizing enzymes and transporters [br08309.html] > Drug metabolizing enzymes

Comment
* Codeine is metabolized by UGT2B7, UGT2B4, CYP3A4 and CYP2D6.
* Product: D11860<US>

Cross-references
* PubChem: 433774535
